Atg14, autophagy related 14 (Macaca mulatta)

Lipid-related gene in the LIPID MAPS Proteome Database (LMP013268). Gene ID 305831. UniProt D4A4K3.

Synonyms: Atg14L; RGD1304610;
Alternate names: beclin 1-associated autophagy-related key regulator; barkor; ATG14 autophagy related 14 homolog; autophagy-related protein 14-like protein;
Map Location: 15p14